Curated chemical-gene interactions, Comparative Toxicogenomics Database (part 13 of 16)
Organism: Mus musculus

- [2,4,4'-trichlorobiphenyl co-treated with the compound co-treated with 2,4,5,2',5'-pentachlorobiphenyl co-treated with 2,2',3',4,4',5-hexachlorobiphenyl co-treated with 2,4,5,2',4',5'-hexachlorobiphenyl co-treated with PCB 180] results in decreased expression of RORA mRNA (PMID 25510870)
- [2,4,4'-trichlorobiphenyl co-treated with the compound co-treated with 2,4,5,2',5'-pentachlorobiphenyl co-treated with 2,2',3',4,4',5-hexachlorobiphenyl co-treated with 2,4,5,2',4',5'-hexachlorobiphenyl co-treated with PCB 180] results in decreased expression of RP1L1 mRNA (PMID 25510870)
- [2,4,4'-trichlorobiphenyl co-treated with the compound co-treated with 2,4,5,2',5'-pentachlorobiphenyl co-treated with 2,2',3',4,4',5-hexachlorobiphenyl co-treated with 2,4,5,2',4',5'-hexachlorobiphenyl co-treated with PCB 180] results in increased expression of RPGRIP1 mRNA (PMID 25510870)
- [2,4,4'-trichlorobiphenyl co-treated with the compound co-treated with 2,4,5,2',5'-pentachlorobiphenyl co-treated with 2,2',3',4,4',5-hexachlorobiphenyl co-treated with 2,4,5,2',4',5'-hexachlorobiphenyl co-treated with PCB 180] results in decreased expression of RPL37A mRNA (PMID 25510870)
- [2,4,4'-trichlorobiphenyl co-treated with the compound co-treated with 2,4,5,2',5'-pentachlorobiphenyl co-treated with 2,2',3',4,4',5-hexachlorobiphenyl co-treated with 2,4,5,2',4',5'-hexachlorobiphenyl co-treated with PCB 180] results in decreased expression of RPL41 mRNA (PMID 25510870)
- [2,4,4'-trichlorobiphenyl co-treated with the compound co-treated with 2,4,5,2',5'-pentachlorobiphenyl co-treated with 2,2',3',4,4',5-hexachlorobiphenyl co-treated with 2,4,5,2',4',5'-hexachlorobiphenyl co-treated with PCB 180] results in decreased expression of RPLP1 mRNA (PMID 25510870)
- [2,4,4'-trichlorobiphenyl co-treated with the compound co-treated with 2,4,5,2',5'-pentachlorobiphenyl co-treated with 2,2',3',4,4',5-hexachlorobiphenyl co-treated with 2,4,5,2',4',5'-hexachlorobiphenyl co-treated with PCB 180] results in decreased expression of RPRD1B mRNA (PMID 25510870)
- [2,4,4'-trichlorobiphenyl co-treated with the compound co-treated with 2,4,5,2',5'-pentachlorobiphenyl co-treated with 2,2',3',4,4',5-hexachlorobiphenyl co-treated with 2,4,5,2',4',5'-hexachlorobiphenyl co-treated with PCB 180] results in decreased expression of RPS16 mRNA (PMID 25510870)
- [2,4,4'-trichlorobiphenyl co-treated with the compound co-treated with 2,4,5,2',5'-pentachlorobiphenyl co-treated with 2,2',3',4,4',5-hexachlorobiphenyl co-treated with 2,4,5,2',4',5'-hexachlorobiphenyl co-treated with PCB 180] results in increased expression of RPS6KA3 mRNA (PMID 25510870)
- [2,4,4'-trichlorobiphenyl co-treated with the compound co-treated with 2,4,5,2',5'-pentachlorobiphenyl co-treated with 2,2',3',4,4',5-hexachlorobiphenyl co-treated with 2,4,5,2',4',5'-hexachlorobiphenyl co-treated with PCB 180] results in decreased expression of RPS6KC1 mRNA (PMID 25510870)
- [2,4,4'-trichlorobiphenyl co-treated with the compound co-treated with 2,4,5,2',5'-pentachlorobiphenyl co-treated with 2,2',3',4,4',5-hexachlorobiphenyl co-treated with 2,4,5,2',4',5'-hexachlorobiphenyl co-treated with PCB 180] results in increased expression of RRM1 mRNA (PMID 25510870)
- [2,4,4'-trichlorobiphenyl co-treated with the compound co-treated with 2,4,5,2',5'-pentachlorobiphenyl co-treated with 2,2',3',4,4',5-hexachlorobiphenyl co-treated with 2,4,5,2',4',5'-hexachlorobiphenyl co-treated with PCB 180] results in increased expression of RRM2 mRNA (PMID 25510870)
- [2,4,4'-trichlorobiphenyl co-treated with the compound co-treated with 2,4,5,2',5'-pentachlorobiphenyl co-treated with 2,2',3',4,4',5-hexachlorobiphenyl co-treated with 2,4,5,2',4',5'-hexachlorobiphenyl co-treated with PCB 180] results in decreased expression of RSAD1 mRNA (PMID 25510870)
- [2,4,4'-trichlorobiphenyl co-treated with the compound co-treated with 2,4,5,2',5'-pentachlorobiphenyl co-treated with 2,2',3',4,4',5-hexachlorobiphenyl co-treated with 2,4,5,2',4',5'-hexachlorobiphenyl co-treated with PCB 180] results in decreased expression of RSLCAN18 mRNA (PMID 25510870)
- [2,4,4'-trichlorobiphenyl co-treated with the compound co-treated with 2,4,5,2',5'-pentachlorobiphenyl co-treated with 2,2',3',4,4',5-hexachlorobiphenyl co-treated with 2,4,5,2',4',5'-hexachlorobiphenyl co-treated with PCB 180] results in decreased expression of RSPH9 mRNA (PMID 25510870)
- [2,4,4'-trichlorobiphenyl co-treated with the compound co-treated with 2,4,5,2',5'-pentachlorobiphenyl co-treated with 2,2',3',4,4',5-hexachlorobiphenyl co-treated with 2,4,5,2',4',5'-hexachlorobiphenyl co-treated with PCB 180] results in increased expression of RSRC2 mRNA (PMID 25510870)
- [2,4,4'-trichlorobiphenyl co-treated with the compound co-treated with 2,4,5,2',5'-pentachlorobiphenyl co-treated with 2,2',3',4,4',5-hexachlorobiphenyl co-treated with 2,4,5,2',4',5'-hexachlorobiphenyl co-treated with PCB 180] results in decreased expression of RTP2 mRNA (PMID 25510870)
- [2,4,4'-trichlorobiphenyl co-treated with the compound co-treated with 2,4,5,2',5'-pentachlorobiphenyl co-treated with 2,2',3',4,4',5-hexachlorobiphenyl co-treated with 2,4,5,2',4',5'-hexachlorobiphenyl co-treated with PCB 180] results in increased expression of RUFY2 mRNA (PMID 25510870)
- [2,4,4'-trichlorobiphenyl co-treated with the compound co-treated with 2,4,5,2',5'-pentachlorobiphenyl co-treated with 2,2',3',4,4',5-hexachlorobiphenyl co-treated with 2,4,5,2',4',5'-hexachlorobiphenyl co-treated with PCB 180] results in decreased expression of RUFY4 mRNA (PMID 25510870)
- [2,4,4'-trichlorobiphenyl co-treated with the compound co-treated with 2,4,5,2',5'-pentachlorobiphenyl co-treated with 2,2',3',4,4',5-hexachlorobiphenyl co-treated with 2,4,5,2',4',5'-hexachlorobiphenyl co-treated with PCB 180] results in decreased expression of RUNX2 mRNA (PMID 25510870)
- [2,4,4'-trichlorobiphenyl co-treated with the compound co-treated with 2,4,5,2',5'-pentachlorobiphenyl co-treated with 2,2',3',4,4',5-hexachlorobiphenyl co-treated with 2,4,5,2',4',5'-hexachlorobiphenyl co-treated with PCB 180] results in decreased expression of S100A11 mRNA (PMID 25510870)
- [2,4,4'-trichlorobiphenyl co-treated with the compound co-treated with 2,4,5,2',5'-pentachlorobiphenyl co-treated with 2,2',3',4,4',5-hexachlorobiphenyl co-treated with 2,4,5,2',4',5'-hexachlorobiphenyl co-treated with PCB 180] results in decreased expression of S100PBP mRNA (PMID 25510870)
- [2,4,4'-trichlorobiphenyl co-treated with the compound co-treated with 2,4,5,2',5'-pentachlorobiphenyl co-treated with 2,2',3',4,4',5-hexachlorobiphenyl co-treated with 2,4,5,2',4',5'-hexachlorobiphenyl co-treated with PCB 180] results in decreased expression of SAA2 mRNA (PMID 25510870)
- [2,4,4'-trichlorobiphenyl co-treated with the compound co-treated with 2,4,5,2',5'-pentachlorobiphenyl co-treated with 2,2',3',4,4',5-hexachlorobiphenyl co-treated with 2,4,5,2',4',5'-hexachlorobiphenyl co-treated with PCB 180] results in increased expression of SACS mRNA (PMID 25510870)
- [2,4,4'-trichlorobiphenyl co-treated with the compound co-treated with 2,4,5,2',5'-pentachlorobiphenyl co-treated with 2,2',3',4,4',5-hexachlorobiphenyl co-treated with 2,4,5,2',4',5'-hexachlorobiphenyl co-treated with PCB 180] results in increased expression of SATB2 mRNA (PMID 25510870)
- [2,4,4'-trichlorobiphenyl co-treated with the compound co-treated with 2,4,5,2',5'-pentachlorobiphenyl co-treated with 2,2',3',4,4',5-hexachlorobiphenyl co-treated with 2,4,5,2',4',5'-hexachlorobiphenyl co-treated with PCB 180] results in decreased expression of SBSPON mRNA (PMID 25510870)
- [2,4,4'-trichlorobiphenyl co-treated with the compound co-treated with 2,4,5,2',5'-pentachlorobiphenyl co-treated with 2,2',3',4,4',5-hexachlorobiphenyl co-treated with 2,4,5,2',4',5'-hexachlorobiphenyl co-treated with PCB 180] results in increased expression of SCARF1 mRNA (PMID 25510870)
- [2,4,4'-trichlorobiphenyl co-treated with the compound co-treated with 2,4,5,2',5'-pentachlorobiphenyl co-treated with 2,2',3',4,4',5-hexachlorobiphenyl co-treated with 2,4,5,2',4',5'-hexachlorobiphenyl co-treated with PCB 180] results in decreased expression of SCD3 mRNA (PMID 25510870)
- [2,4,4'-trichlorobiphenyl co-treated with the compound co-treated with 2,4,5,2',5'-pentachlorobiphenyl co-treated with 2,2',3',4,4',5-hexachlorobiphenyl co-treated with 2,4,5,2',4',5'-hexachlorobiphenyl co-treated with PCB 180] results in decreased expression of SCGB3A2 mRNA (PMID 25510870)
- [2,4,4'-trichlorobiphenyl co-treated with the compound co-treated with 2,4,5,2',5'-pentachlorobiphenyl co-treated with 2,2',3',4,4',5-hexachlorobiphenyl co-treated with 2,4,5,2',4',5'-hexachlorobiphenyl co-treated with PCB 180] results in increased expression of SCML2 mRNA (PMID 25510870)
- [2,4,4'-trichlorobiphenyl co-treated with the compound co-treated with 2,4,5,2',5'-pentachlorobiphenyl co-treated with 2,2',3',4,4',5-hexachlorobiphenyl co-treated with 2,4,5,2',4',5'-hexachlorobiphenyl co-treated with PCB 180] results in decreased expression of SCN1A mRNA (PMID 25510870)
- [2,4,4'-trichlorobiphenyl co-treated with the compound co-treated with 2,4,5,2',5'-pentachlorobiphenyl co-treated with 2,2',3',4,4',5-hexachlorobiphenyl co-treated with 2,4,5,2',4',5'-hexachlorobiphenyl co-treated with PCB 180] results in decreased expression of SCN1A protein (PMID 25510870)
- [2,4,4'-trichlorobiphenyl co-treated with the compound co-treated with 2,4,5,2',5'-pentachlorobiphenyl co-treated with 2,2',3',4,4',5-hexachlorobiphenyl co-treated with 2,4,5,2',4',5'-hexachlorobiphenyl co-treated with PCB 180] results in decreased expression of SCN2A mRNA (PMID 25510870)
- [2,4,4'-trichlorobiphenyl co-treated with the compound co-treated with 2,4,5,2',5'-pentachlorobiphenyl co-treated with 2,2',3',4,4',5-hexachlorobiphenyl co-treated with 2,4,5,2',4',5'-hexachlorobiphenyl co-treated with PCB 180] results in decreased expression of SCN4B mRNA (PMID 25510870)
- [2,4,4'-trichlorobiphenyl co-treated with the compound co-treated with 2,4,5,2',5'-pentachlorobiphenyl co-treated with 2,2',3',4,4',5-hexachlorobiphenyl co-treated with 2,4,5,2',4',5'-hexachlorobiphenyl co-treated with PCB 180] results in increased expression of SCNN1A mRNA (PMID 25510870)
- [2,4,4'-trichlorobiphenyl co-treated with the compound co-treated with 2,4,5,2',5'-pentachlorobiphenyl co-treated with 2,2',3',4,4',5-hexachlorobiphenyl co-treated with 2,4,5,2',4',5'-hexachlorobiphenyl co-treated with PCB 180] results in decreased expression of SCP2D1 mRNA (PMID 25510870)
- [2,4,4'-trichlorobiphenyl co-treated with the compound co-treated with 2,4,5,2',5'-pentachlorobiphenyl co-treated with 2,2',3',4,4',5-hexachlorobiphenyl co-treated with 2,4,5,2',4',5'-hexachlorobiphenyl co-treated with PCB 180] results in increased expression of SCRT2 mRNA (PMID 25510870)
- [2,4,4'-trichlorobiphenyl co-treated with the compound co-treated with 2,4,5,2',5'-pentachlorobiphenyl co-treated with 2,2',3',4,4',5-hexachlorobiphenyl co-treated with 2,4,5,2',4',5'-hexachlorobiphenyl co-treated with PCB 180] results in decreased expression of SCX mRNA (PMID 25510870)
- [2,4,4'-trichlorobiphenyl co-treated with the compound co-treated with 2,4,5,2',5'-pentachlorobiphenyl co-treated with 2,2',3',4,4',5-hexachlorobiphenyl co-treated with 2,4,5,2',4',5'-hexachlorobiphenyl co-treated with PCB 180] results in decreased expression of SEBOX mRNA (PMID 25510870)
- [2,4,4'-trichlorobiphenyl co-treated with the compound co-treated with 2,4,5,2',5'-pentachlorobiphenyl co-treated with 2,2',3',4,4',5-hexachlorobiphenyl co-treated with 2,4,5,2',4',5'-hexachlorobiphenyl co-treated with PCB 180] results in decreased expression of SEC16B mRNA (PMID 25510870)
- [2,4,4'-trichlorobiphenyl co-treated with the compound co-treated with 2,4,5,2',5'-pentachlorobiphenyl co-treated with 2,2',3',4,4',5-hexachlorobiphenyl co-treated with 2,4,5,2',4',5'-hexachlorobiphenyl co-treated with PCB 180] results in decreased expression of SELP mRNA (PMID 25510870)
- [2,4,4'-trichlorobiphenyl co-treated with the compound co-treated with 2,4,5,2',5'-pentachlorobiphenyl co-treated with 2,2',3',4,4',5-hexachlorobiphenyl co-treated with 2,4,5,2',4',5'-hexachlorobiphenyl co-treated with PCB 180] results in decreased expression of SEMA3A mRNA (PMID 25510870)
- [2,4,4'-trichlorobiphenyl co-treated with the compound co-treated with 2,4,5,2',5'-pentachlorobiphenyl co-treated with 2,2',3',4,4',5-hexachlorobiphenyl co-treated with 2,4,5,2',4',5'-hexachlorobiphenyl co-treated with PCB 180] results in increased expression of SEMA6A mRNA (PMID 25510870)
- [2,4,4'-trichlorobiphenyl co-treated with the compound co-treated with 2,4,5,2',5'-pentachlorobiphenyl co-treated with 2,2',3',4,4',5-hexachlorobiphenyl co-treated with 2,4,5,2',4',5'-hexachlorobiphenyl co-treated with PCB 180] results in increased expression of SENP1 mRNA (PMID 25510870)
- [2,4,4'-trichlorobiphenyl co-treated with the compound co-treated with 2,4,5,2',5'-pentachlorobiphenyl co-treated with 2,2',3',4,4',5-hexachlorobiphenyl co-treated with 2,4,5,2',4',5'-hexachlorobiphenyl co-treated with PCB 180] results in increased expression of SERINC2 mRNA (PMID 25510870)
- [2,4,4'-trichlorobiphenyl co-treated with the compound co-treated with 2,4,5,2',5'-pentachlorobiphenyl co-treated with 2,2',3',4,4',5-hexachlorobiphenyl co-treated with 2,4,5,2',4',5'-hexachlorobiphenyl co-treated with PCB 180] results in decreased expression of SERPINB9C mRNA (PMID 25510870)
- [2,4,4'-trichlorobiphenyl co-treated with the compound co-treated with 2,4,5,2',5'-pentachlorobiphenyl co-treated with 2,2',3',4,4',5-hexachlorobiphenyl co-treated with 2,4,5,2',4',5'-hexachlorobiphenyl co-treated with PCB 180] results in increased expression of SERPING1 mRNA (PMID 25510870)
- [2,4,4'-trichlorobiphenyl co-treated with the compound co-treated with 2,4,5,2',5'-pentachlorobiphenyl co-treated with 2,2',3',4,4',5-hexachlorobiphenyl co-treated with 2,4,5,2',4',5'-hexachlorobiphenyl co-treated with PCB 180] results in increased expression of SETBP1 mRNA (PMID 25510870)
- [2,4,4'-trichlorobiphenyl co-treated with the compound co-treated with 2,4,5,2',5'-pentachlorobiphenyl co-treated with 2,2',3',4,4',5-hexachlorobiphenyl co-treated with 2,4,5,2',4',5'-hexachlorobiphenyl co-treated with PCB 180] results in increased expression of SFRP1 mRNA (PMID 25510870)
- [2,4,4'-trichlorobiphenyl co-treated with the compound co-treated with 2,4,5,2',5'-pentachlorobiphenyl co-treated with 2,2',3',4,4',5-hexachlorobiphenyl co-treated with 2,4,5,2',4',5'-hexachlorobiphenyl co-treated with PCB 180] results in increased expression of SFXN2 mRNA (PMID 25510870)
- [2,4,4'-trichlorobiphenyl co-treated with the compound co-treated with 2,4,5,2',5'-pentachlorobiphenyl co-treated with 2,2',3',4,4',5-hexachlorobiphenyl co-treated with 2,4,5,2',4',5'-hexachlorobiphenyl co-treated with PCB 180] results in increased expression of SGMS1 mRNA (PMID 25510870)
- [2,4,4'-trichlorobiphenyl co-treated with the compound co-treated with 2,4,5,2',5'-pentachlorobiphenyl co-treated with 2,2',3',4,4',5-hexachlorobiphenyl co-treated with 2,4,5,2',4',5'-hexachlorobiphenyl co-treated with PCB 180] results in increased expression of SGO1 mRNA (PMID 25510870)
- [2,4,4'-trichlorobiphenyl co-treated with the compound co-treated with 2,4,5,2',5'-pentachlorobiphenyl co-treated with 2,2',3',4,4',5-hexachlorobiphenyl co-treated with 2,4,5,2',4',5'-hexachlorobiphenyl co-treated with PCB 180] results in decreased expression of SGSM2 mRNA (PMID 25510870)
- [2,4,4'-trichlorobiphenyl co-treated with the compound co-treated with 2,4,5,2',5'-pentachlorobiphenyl co-treated with 2,2',3',4,4',5-hexachlorobiphenyl co-treated with 2,4,5,2',4',5'-hexachlorobiphenyl co-treated with PCB 180] results in decreased expression of SGSM3 mRNA (PMID 25510870)
- [2,4,4'-trichlorobiphenyl co-treated with the compound co-treated with 2,4,5,2',5'-pentachlorobiphenyl co-treated with 2,2',3',4,4',5-hexachlorobiphenyl co-treated with 2,4,5,2',4',5'-hexachlorobiphenyl co-treated with PCB 180] results in increased expression of SH3RF3 mRNA (PMID 25510870)
- [2,4,4'-trichlorobiphenyl co-treated with the compound co-treated with 2,4,5,2',5'-pentachlorobiphenyl co-treated with 2,2',3',4,4',5-hexachlorobiphenyl co-treated with 2,4,5,2',4',5'-hexachlorobiphenyl co-treated with PCB 180] results in decreased expression of SHANK1 mRNA (PMID 25510870)
- [2,4,4'-trichlorobiphenyl co-treated with the compound co-treated with 2,4,5,2',5'-pentachlorobiphenyl co-treated with 2,2',3',4,4',5-hexachlorobiphenyl co-treated with 2,4,5,2',4',5'-hexachlorobiphenyl co-treated with PCB 180] results in decreased expression of SHANK2 mRNA (PMID 25510870)
- [2,4,4'-trichlorobiphenyl co-treated with the compound co-treated with 2,4,5,2',5'-pentachlorobiphenyl co-treated with 2,2',3',4,4',5-hexachlorobiphenyl co-treated with 2,4,5,2',4',5'-hexachlorobiphenyl co-treated with PCB 180] results in increased expression of SHCBP1 mRNA (PMID 25510870)
- [2,4,4'-trichlorobiphenyl co-treated with the compound co-treated with 2,4,5,2',5'-pentachlorobiphenyl co-treated with 2,2',3',4,4',5-hexachlorobiphenyl co-treated with 2,4,5,2',4',5'-hexachlorobiphenyl co-treated with PCB 180] results in increased expression of SHE mRNA (PMID 25510870)
- [2,4,4'-trichlorobiphenyl co-treated with the compound co-treated with 2,4,5,2',5'-pentachlorobiphenyl co-treated with 2,2',3',4,4',5-hexachlorobiphenyl co-treated with 2,4,5,2',4',5'-hexachlorobiphenyl co-treated with PCB 180] results in increased expression of SHISAL2B mRNA (PMID 25510870)
- [2,4,4'-trichlorobiphenyl co-treated with the compound co-treated with 2,4,5,2',5'-pentachlorobiphenyl co-treated with 2,2',3',4,4',5-hexachlorobiphenyl co-treated with 2,4,5,2',4',5'-hexachlorobiphenyl co-treated with PCB 180] results in decreased expression of SIGLECH mRNA (PMID 25510870)
- [2,4,4'-trichlorobiphenyl co-treated with the compound co-treated with 2,4,5,2',5'-pentachlorobiphenyl co-treated with 2,2',3',4,4',5-hexachlorobiphenyl co-treated with 2,4,5,2',4',5'-hexachlorobiphenyl co-treated with PCB 180] results in increased expression of SIRPB1A mRNA (PMID 25510870)
- [2,4,4'-trichlorobiphenyl co-treated with the compound co-treated with 2,4,5,2',5'-pentachlorobiphenyl co-treated with 2,2',3',4,4',5-hexachlorobiphenyl co-treated with 2,4,5,2',4',5'-hexachlorobiphenyl co-treated with PCB 180] results in increased expression of SIRPB1B mRNA (PMID 25510870)
- [2,4,4'-trichlorobiphenyl co-treated with the compound co-treated with 2,4,5,2',5'-pentachlorobiphenyl co-treated with 2,2',3',4,4',5-hexachlorobiphenyl co-treated with 2,4,5,2',4',5'-hexachlorobiphenyl co-treated with PCB 180] results in increased expression of SKA1 mRNA (PMID 25510870)
- [2,4,4'-trichlorobiphenyl co-treated with the compound co-treated with 2,4,5,2',5'-pentachlorobiphenyl co-treated with 2,2',3',4,4',5-hexachlorobiphenyl co-treated with 2,4,5,2',4',5'-hexachlorobiphenyl co-treated with PCB 180] results in increased expression of SKA3 mRNA (PMID 25510870)
- [2,4,4'-trichlorobiphenyl co-treated with the compound co-treated with 2,4,5,2',5'-pentachlorobiphenyl co-treated with 2,2',3',4,4',5-hexachlorobiphenyl co-treated with 2,4,5,2',4',5'-hexachlorobiphenyl co-treated with PCB 180] results in increased expression of SKINT3 mRNA (PMID 25510870)
- [2,4,4'-trichlorobiphenyl co-treated with the compound co-treated with 2,4,5,2',5'-pentachlorobiphenyl co-treated with 2,2',3',4,4',5-hexachlorobiphenyl co-treated with 2,4,5,2',4',5'-hexachlorobiphenyl co-treated with PCB 180] results in decreased expression of SLC12A8 mRNA (PMID 25510870)
- [2,4,4'-trichlorobiphenyl co-treated with the compound co-treated with 2,4,5,2',5'-pentachlorobiphenyl co-treated with 2,2',3',4,4',5-hexachlorobiphenyl co-treated with 2,4,5,2',4',5'-hexachlorobiphenyl co-treated with PCB 180] results in decreased expression of SLC16A7 mRNA (PMID 25510870)
- [2,4,4'-trichlorobiphenyl co-treated with the compound co-treated with 2,4,5,2',5'-pentachlorobiphenyl co-treated with 2,2',3',4,4',5-hexachlorobiphenyl co-treated with 2,4,5,2',4',5'-hexachlorobiphenyl co-treated with PCB 180] results in decreased expression of SLC16A8 mRNA (PMID 25510870)
- [2,4,4'-trichlorobiphenyl co-treated with the compound co-treated with 2,4,5,2',5'-pentachlorobiphenyl co-treated with 2,2',3',4,4',5-hexachlorobiphenyl co-treated with 2,4,5,2',4',5'-hexachlorobiphenyl co-treated with PCB 180] results in increased expression of SLC17A6 mRNA (PMID 25510870)
- [2,4,4'-trichlorobiphenyl co-treated with the compound co-treated with 2,4,5,2',5'-pentachlorobiphenyl co-treated with 2,2',3',4,4',5-hexachlorobiphenyl co-treated with 2,4,5,2',4',5'-hexachlorobiphenyl co-treated with PCB 180] results in increased expression of SLC18A2 mRNA (PMID 25510870)
- [2,4,4'-trichlorobiphenyl co-treated with the compound co-treated with 2,4,5,2',5'-pentachlorobiphenyl co-treated with 2,2',3',4,4',5-hexachlorobiphenyl co-treated with 2,4,5,2',4',5'-hexachlorobiphenyl co-treated with PCB 180] results in increased expression of SLC1A5 mRNA (PMID 25510870)
- [2,4,4'-trichlorobiphenyl co-treated with the compound co-treated with 2,4,5,2',5'-pentachlorobiphenyl co-treated with 2,2',3',4,4',5-hexachlorobiphenyl co-treated with 2,4,5,2',4',5'-hexachlorobiphenyl co-treated with PCB 180] results in decreased expression of SLC1A6 mRNA (PMID 25510870)
- [2,4,4'-trichlorobiphenyl co-treated with the compound co-treated with 2,4,5,2',5'-pentachlorobiphenyl co-treated with 2,2',3',4,4',5-hexachlorobiphenyl co-treated with 2,4,5,2',4',5'-hexachlorobiphenyl co-treated with PCB 180] results in decreased expression of SLC22A6 mRNA (PMID 25510870)
- [2,4,4'-trichlorobiphenyl co-treated with the compound co-treated with 2,4,5,2',5'-pentachlorobiphenyl co-treated with 2,2',3',4,4',5-hexachlorobiphenyl co-treated with 2,4,5,2',4',5'-hexachlorobiphenyl co-treated with PCB 180] results in increased expression of SLC22A8 mRNA (PMID 25510870)
- [2,4,4'-trichlorobiphenyl co-treated with the compound co-treated with 2,4,5,2',5'-pentachlorobiphenyl co-treated with 2,2',3',4,4',5-hexachlorobiphenyl co-treated with 2,4,5,2',4',5'-hexachlorobiphenyl co-treated with PCB 180] results in increased expression of SLC25A27 mRNA (PMID 25510870)
- [2,4,4'-trichlorobiphenyl co-treated with the compound co-treated with 2,4,5,2',5'-pentachlorobiphenyl co-treated with 2,2',3',4,4',5-hexachlorobiphenyl co-treated with 2,4,5,2',4',5'-hexachlorobiphenyl co-treated with PCB 180] results in increased expression of SLC29A1 mRNA (PMID 25510870)
- [2,4,4'-trichlorobiphenyl co-treated with the compound co-treated with 2,4,5,2',5'-pentachlorobiphenyl co-treated with 2,2',3',4,4',5-hexachlorobiphenyl co-treated with 2,4,5,2',4',5'-hexachlorobiphenyl co-treated with PCB 180] results in decreased expression of SLC32A1 mRNA (PMID 25510870)
- [2,4,4'-trichlorobiphenyl co-treated with the compound co-treated with 2,4,5,2',5'-pentachlorobiphenyl co-treated with 2,2',3',4,4',5-hexachlorobiphenyl co-treated with 2,4,5,2',4',5'-hexachlorobiphenyl co-treated with PCB 180] results in decreased expression of SLC35F3 mRNA (PMID 25510870)
- [2,4,4'-trichlorobiphenyl co-treated with the compound co-treated with 2,4,5,2',5'-pentachlorobiphenyl co-treated with 2,2',3',4,4',5-hexachlorobiphenyl co-treated with 2,4,5,2',4',5'-hexachlorobiphenyl co-treated with PCB 180] results in decreased expression of SLC38A10 mRNA (PMID 25510870)
- [2,4,4'-trichlorobiphenyl co-treated with the compound co-treated with 2,4,5,2',5'-pentachlorobiphenyl co-treated with 2,2',3',4,4',5-hexachlorobiphenyl co-treated with 2,4,5,2',4',5'-hexachlorobiphenyl co-treated with PCB 180] results in increased expression of SLC38A9 mRNA (PMID 25510870)
- [2,4,4'-trichlorobiphenyl co-treated with the compound co-treated with 2,4,5,2',5'-pentachlorobiphenyl co-treated with 2,2',3',4,4',5-hexachlorobiphenyl co-treated with 2,4,5,2',4',5'-hexachlorobiphenyl co-treated with PCB 180] results in increased expression of SLC39A10 mRNA (PMID 25510870)
- [2,4,4'-trichlorobiphenyl co-treated with the compound co-treated with 2,4,5,2',5'-pentachlorobiphenyl co-treated with 2,2',3',4,4',5-hexachlorobiphenyl co-treated with 2,4,5,2',4',5'-hexachlorobiphenyl co-treated with PCB 180] results in increased expression of SLC46A2 mRNA (PMID 25510870)
- [2,4,4'-trichlorobiphenyl co-treated with the compound co-treated with 2,4,5,2',5'-pentachlorobiphenyl co-treated with 2,2',3',4,4',5-hexachlorobiphenyl co-treated with 2,4,5,2',4',5'-hexachlorobiphenyl co-treated with PCB 180] results in decreased expression of SLC4A10 mRNA (PMID 25510870)
- [2,4,4'-trichlorobiphenyl co-treated with the compound co-treated with 2,4,5,2',5'-pentachlorobiphenyl co-treated with 2,2',3',4,4',5-hexachlorobiphenyl co-treated with 2,4,5,2',4',5'-hexachlorobiphenyl co-treated with PCB 180] results in decreased expression of SLC4A5 mRNA (PMID 25510870)
- [2,4,4'-trichlorobiphenyl co-treated with the compound co-treated with 2,4,5,2',5'-pentachlorobiphenyl co-treated with 2,2',3',4,4',5-hexachlorobiphenyl co-treated with 2,4,5,2',4',5'-hexachlorobiphenyl co-treated with PCB 180] results in decreased expression of SLC51B mRNA (PMID 25510870)
- [2,4,4'-trichlorobiphenyl co-treated with the compound co-treated with 2,4,5,2',5'-pentachlorobiphenyl co-treated with 2,2',3',4,4',5-hexachlorobiphenyl co-treated with 2,4,5,2',4',5'-hexachlorobiphenyl co-treated with PCB 180] results in decreased expression of SLC5A1 mRNA (PMID 25510870)
- [2,4,4'-trichlorobiphenyl co-treated with the compound co-treated with 2,4,5,2',5'-pentachlorobiphenyl co-treated with 2,2',3',4,4',5-hexachlorobiphenyl co-treated with 2,4,5,2',4',5'-hexachlorobiphenyl co-treated with PCB 180] results in increased expression of SLC5A5 mRNA (PMID 25510870)
- [2,4,4'-trichlorobiphenyl co-treated with the compound co-treated with 2,4,5,2',5'-pentachlorobiphenyl co-treated with 2,2',3',4,4',5-hexachlorobiphenyl co-treated with 2,4,5,2',4',5'-hexachlorobiphenyl co-treated with PCB 180] results in increased expression of SLC6A2 mRNA (PMID 25510870)
- [2,4,4'-trichlorobiphenyl co-treated with the compound co-treated with 2,4,5,2',5'-pentachlorobiphenyl co-treated with 2,2',3',4,4',5-hexachlorobiphenyl co-treated with 2,4,5,2',4',5'-hexachlorobiphenyl co-treated with PCB 180] results in increased expression of SLC7A1 mRNA (PMID 25510870)
- [2,4,4'-trichlorobiphenyl co-treated with the compound co-treated with 2,4,5,2',5'-pentachlorobiphenyl co-treated with 2,2',3',4,4',5-hexachlorobiphenyl co-treated with 2,4,5,2',4',5'-hexachlorobiphenyl co-treated with PCB 180] results in decreased expression of SLC7A5 mRNA (PMID 25510870)
- [2,4,4'-trichlorobiphenyl co-treated with the compound co-treated with 2,4,5,2',5'-pentachlorobiphenyl co-treated with 2,2',3',4,4',5-hexachlorobiphenyl co-treated with 2,4,5,2',4',5'-hexachlorobiphenyl co-treated with PCB 180] results in decreased expression of SLC8A1 mRNA (PMID 25510870)
- [2,4,4'-trichlorobiphenyl co-treated with the compound co-treated with 2,4,5,2',5'-pentachlorobiphenyl co-treated with 2,2',3',4,4',5-hexachlorobiphenyl co-treated with 2,4,5,2',4',5'-hexachlorobiphenyl co-treated with PCB 180] results in decreased expression of SLC8B1 mRNA (PMID 25510870)
- [2,4,4'-trichlorobiphenyl co-treated with the compound co-treated with 2,4,5,2',5'-pentachlorobiphenyl co-treated with 2,2',3',4,4',5-hexachlorobiphenyl co-treated with 2,4,5,2',4',5'-hexachlorobiphenyl co-treated with PCB 180] results in decreased expression of SLC9A7 mRNA (PMID 25510870)
- [2,4,4'-trichlorobiphenyl co-treated with the compound co-treated with 2,4,5,2',5'-pentachlorobiphenyl co-treated with 2,2',3',4,4',5-hexachlorobiphenyl co-treated with 2,4,5,2',4',5'-hexachlorobiphenyl co-treated with PCB 180] results in decreased expression of SLCO4A1 mRNA (PMID 25510870)
- [2,4,4'-trichlorobiphenyl co-treated with the compound co-treated with 2,4,5,2',5'-pentachlorobiphenyl co-treated with 2,2',3',4,4',5-hexachlorobiphenyl co-treated with 2,4,5,2',4',5'-hexachlorobiphenyl co-treated with PCB 180] results in decreased expression of SLITRK4 mRNA (PMID 25510870)
- [2,4,4'-trichlorobiphenyl co-treated with the compound co-treated with 2,4,5,2',5'-pentachlorobiphenyl co-treated with 2,2',3',4,4',5-hexachlorobiphenyl co-treated with 2,4,5,2',4',5'-hexachlorobiphenyl co-treated with PCB 180] results in increased expression of SMARCD1 mRNA (PMID 25510870)
- [2,4,4'-trichlorobiphenyl co-treated with the compound co-treated with 2,4,5,2',5'-pentachlorobiphenyl co-treated with 2,2',3',4,4',5-hexachlorobiphenyl co-treated with 2,4,5,2',4',5'-hexachlorobiphenyl co-treated with PCB 180] results in increased expression of SMC2 mRNA (PMID 25510870)
- [2,4,4'-trichlorobiphenyl co-treated with the compound co-treated with 2,4,5,2',5'-pentachlorobiphenyl co-treated with 2,2',3',4,4',5-hexachlorobiphenyl co-treated with 2,4,5,2',4',5'-hexachlorobiphenyl co-treated with PCB 180] results in decreased expression of SMC2OS mRNA (PMID 25510870)

Compound: 2,5,2',5'-tetrachlorobiphenyl (MeSH C009407)
